Cx40
Class: ion channel
Family: Connexins and Pannexins
Genes: human GJA5; mouse Gja5; rat Gja5

Ligands:
1. Endogenous: Ca2+ (inhibitor, non-selective; human; blocked by raising external Ca2+)
2. Approved drug: flufenamic acid (inhibitor, non-selective; human)
3. carbenoxolone (inhibitor, non-selective; human)
4. octanol (inhibitor, non-selective; human)